Curated chemical-gene interactions, Comparative Toxicogenomics Database
Organism: Sus scrofa

Effects on cell and tissue processes:
- [deoxynivalenol affects regulation of cellular metabolic process] which results in decreased abundance of the compound, in Intestinal Mucosa, Cell Line (PMID 35307453)
- [deoxynivalenol affects regulation of cellular metabolic process] which results in decreased abundance of the compound analog, in Intestinal Mucosa, Cell Line (PMID 35307453)
- [deoxynivalenol affects sphingosine metabolic process] which affects the abundance of the compound, in Jejunum, Enterocytes, Cell Line (PMID 37257635)

Compound: Sphingosine (MeSH D013110)
